Pathway figure: Cell Signaling and Transcription Factors Regulating Cell Fate During Formation of the Mouse Blastocyst
Paper: Cell Signaling and Transcription Factors Regulating Cell Fate During Formation of the Mouse Blastocyst. Tristan Frum, et al. Trends Genet. ;31(7):402-410. PMC4490046, F3
Candidate Homo sapiens genes, from OCR of the figure and alias matching: GATA3, CDX2, NANOG, GATA6

Caption: A) Beginning around the 16-cell stage, the HIPPO pathway is active in the ICM, where it represses expression of TE genes, such as Cdx2 and Sox2. The HIPPO pathway is inactive in the TE, enabling the transcriptional regulation of both ICM and TE genes in parallel (WWTR1 omitted for simplicity, please see text for details). B) At later stages, CDX2 reinforces the first cell fate decision by regulating expression of later-acting TE and ICM genes, such as Eomes and Oct4/Nanog, and GATA6 also helps repress Nanog in the TE. Simultaneously, OCT4 helps repress TE genes in some ICM cells. Please see text for relevant citations.
